Organism: Homo sapiens

Steps (the source gives no order; links and order are inferred where one step's product is used by another):

1. Transport
Inputs: dNp63a (tetramer) {form 2} [nucleus]
Outputs: dNp63a (tetramer) {form 2} [cytoplasm]
Catalysed by: MDM2
Positive regulators: the process DNA damage
Where:
  dNp63a (tetramer) {form 2} = complex of 4 dNp63a (TP63)
PMID: 20571051
Leads to: step 4, step 5

2. Transport
Inputs: dNp63a (tetramer) {form 2} [nucleus]
Outputs: dNp63a (tetramer) {form 2} [cytoplasm]
Catalysed by: MDM2
Positive regulators: the process keratinocyte differentiation
PMID: 20571051
Leads to: step 4, step 5

3. Transport
Inputs: dNp63a (tetramer) {form 2} [nucleus]
Outputs: dNp63a (tetramer) {form 2} [cytoplasm]
Catalysed by: 14-3-3 S (SFN)
PMID: 15467455
Leads to: step 4, step 5

4.
Inputs: dNp63a (tetramer) {form 2}
Outputs: dNp63a (tetramer) {inactive}
Compartment: cytoplasm
Catalysed by: RACK1
Positive regulators: the process DNA damage
Inhibitors (-): STXBP4
Where:
  dNp63a (tetramer) {inactive} = complex of 4 dNp63a (TP63) {ubiquitination}
PMID: 19451233, 15467455
Leads to: degradation

5.
Inputs: dNp63a (tetramer) {form 2}
Outputs: dNp63a (tetramer) {inactive}
Compartment: cytoplasm
Catalysed by: Fbw7-alpha (FBXW7)
PMID: 20571051
Leads to: degradation

6. Complex assembly
Inputs: GSK3beta + PP2A B56alpha (PPP2R5A) + dNp63a (tetramer) {form 2} [nucleus]
Outputs: dNp63a (tetramer)/PP2A B56alpha/GSK3beta [nucleus]
Where:
  dNp63a (tetramer)/PP2A B56alpha/GSK3beta = complex of PP2A B56alpha (PPP2R5A), 4 dNp63a (TP63), GSK3beta {inactive, O-phospho-L-serine at 9}
PMID: 12086851
Leads to: step 7

7.
Inhibitors (-): dNp63a (tetramer)/PP2A B56alpha/GSK3beta [nucleus]
PMID: 12086851

8. Gene expression
Product: p14ARF (CDKN2A)
Inhibitors (-): dNp63g (tetramer) [nucleus]
Where:
  dNp63g (tetramer) = complex of 4 dNp63g (TP63)
PMID: 19494829
Leads to: step 11, step 12, step 13

9.
Inputs: dNp63a (tetramer) {form 2}
Outputs: dNp63a (tetramer) {inactive}
Compartment: nucleus
Catalysed by: ITCH
PMID: 16908849
Leads to: degradation

10. Gene expression
Product: p14ARF (CDKN2A)
Inhibitors (-): dNp63a (tetramer) {form 2} [nucleus]
PMID: 19494829
Leads to: step 11, step 12, step 13

11. Complex assembly
Inputs: dNp63a (tetramer) {form 2} [nucleus] + p14ARF (CDKN2A)
Outputs: dNp63a (tetramer)/p14ARF {inactive} [nucleus]
Where:
  dNp63a (tetramer)/p14ARF {inactive} = complex of 4 dNp63a (TP63), p14ARF (CDKN2A)
PMID: 15367673

12. Complex assembly
Inputs: dNp63b (tetramer) [nucleus] + p14ARF (CDKN2A)
Outputs: dNp63b (tetramer)/p14ARF {inactive} [nucleus]
Where:
  dNp63b (tetramer) = complex of 4 dNp63b (TP63)
  dNp63b (tetramer)/p14ARF {inactive} = complex of 4 dNp63b (TP63), p14ARF (CDKN2A)
PMID: 15367673

13. Complex assembly
Inputs: p14ARF (CDKN2A) + dNp63g (tetramer) [nucleus]
Outputs: dNp63g (tetramer)/p14ARF {inactive} [nucleus]
Where:
  dNp63g (tetramer)/p14ARF {inactive} = complex of p14ARF (CDKN2A), 4 dNp63g (TP63)
PMID: 15367673

14.
Inputs: dNp63a (tetramer) {form 2}
Outputs: dNp63a (tetramer) {inactive}
Compartment: nucleus
Catalysed by: WWP1
PMID: 18806757
Leads to: degradation

15.
Inputs: dNp63a (tetramer) {form 2}
Outputs: dNp63a (tetramer) {form 1}
Compartment: nucleus
Positive regulators: the process DNA damage
Where:
  dNp63a (tetramer) {form 1} = complex of 4 dNp63a (TP63) {phosphorylated residue}
PMID: 20959455
Leads to: step 16

16. Gene expression
Product: RPN13 (ADRM1)
Positive regulators: dNp63a (tetramer) {form 1} [nucleus]
PMID: 20959455

17. Gene expression
Product: Mre11
Positive regulators: dNp63a (tetramer) {form 2} [nucleus]
PMID: 19816568

18. Gene expression
Product: K14 (KRT14)
Positive regulators: dNp63a (tetramer) {form 2} [nucleus]
PMID: 17159913

19. Gene expression
Product: K14 (KRT14)
Positive regulators: dNp63b (tetramer) [nucleus]
PMID: 17159913

20. Gene expression
Product: HBP1
Inhibitors (-): dNp63a (tetramer) {form 2} [nucleus]
PMID: 20523354

21. Gene expression
Product: Fra2 (FOSL2)
Positive regulators: dNp63a (tetramer) {form 2} [nucleus]
PMID: 21151771

22. Gene expression
Product: IL1 alpha (IL1A)
Positive regulators: dNp63a (tetramer) {form 2} [nucleus]
PMID: 21151771

23. Gene expression
Product: YAP1
Inhibitors (-): dNp63a (tetramer) {form 2} [nucleus]
PMID: 20729916

24. Gene expression
Product: PERP
Positive regulators: dNp63a (tetramer) {form 2} [nucleus]
PMID: 21285247, 15797384

25. Gene expression
Product: NRG1
Positive regulators: dNp63a (tetramer) {form 2} [nucleus]
PMID: 21151771

26. Gene expression
Product: DLX6
Positive regulators: dNp63g (tetramer) [nucleus]
PMID: 18326838

27. Gene expression
Product: brachyury (TBXT)
Positive regulators: dNp63a (tetramer) {form 2} [nucleus]
PMID: 20519941

28. Gene expression
Product: IGFBP3
Positive regulators: dNp63a (tetramer) {form 2} [nucleus]
PMID: 15781645

29. Gene expression
Product: alpha3 Integrin (ITGA3)
Positive regulators: dNp63g (tetramer) [nucleus]
PMID: 15361520

30. Gene expression
Product: p16INK4a (CDKN2A)
Inhibitors (-): dNp63g (tetramer) [nucleus]
PMID: 19494829

31. Gene expression
Product: RAB38
Positive regulators: dNp63a (tetramer) {form 2} [nucleus]
PMID: 21151771

32. Gene expression
Product: TPRG (TP63)
Positive regulators: dNp63a (tetramer) {form 2} [nucleus]
PMID: 18256694

33. Gene expression
Product: Mre11
Positive regulators: dNp63g (tetramer) [nucleus]
PMID: 19816568

34. Gene expression
Product: TCF3 (TCF7L1)
Positive regulators: dNp63a (tetramer) {form 2} [nucleus]
PMID: 21151771

35. Gene expression
Product: K5 (KRT5)
Positive regulators: dNp63b (tetramer) [nucleus]
PMID: 19461998

36. Gene expression
Product: DLX6
Positive regulators: dNp63b (tetramer) [nucleus]
PMID: 18326838

37. Gene expression
Product: AXL
Positive regulators: dNp63a (tetramer) {form 2} [nucleus]
PMID: 21151771

38. Gene expression
Product: VDR
Positive regulators: dNp63a (tetramer) {form 2} [nucleus]
PMID: 19622632

39. Gene expression
Product: OCT2 (POU2F2)
Positive regulators: dNp63a (tetramer) {form 2} [nucleus]
PMID: 21151771

40. Gene expression
Product: K5 (KRT5)
Positive regulators: dNp63a (tetramer) {form 2} [nucleus]
PMID: 19461998

41. Gene expression
Product: LSH (HELLS)
Positive regulators: dNp63a (tetramer) {form 2} [nucleus]
PMID: 21295273

42. Gene expression
Product: NOTCH1 precursor
Inhibitors (-): dNp63a (tetramer) {form 2} [nucleus]
PMID: 20442293

43. Gene expression
Product: p16INK4a (CDKN2A)
Inhibitors (-): dNp63a (tetramer) {form 2} [nucleus]
PMID: 19494829

44. Gene expression
Product: SEC14L2
Positive regulators: dNp63a (tetramer) {form 2} [nucleus]
PMID: 21151771

45. Gene expression
Product: RRAD
Positive regulators: dNp63a (tetramer) {form 2} [nucleus]
PMID: 21151771

46. Gene expression
Product: Cyclin B2 (CCNB2)
Positive regulators: dNp63a (tetramer) {form 2} [nucleus]
PMID: 16473849

47. Gene expression
Product: DLX5
Positive regulators: dNp63a (tetramer) {form 2} [nucleus]
PMID: 18326838

48. Gene expression
Product: ADA
Positive regulators: dNp63a (tetramer) {form 2} [nucleus]
Inhibitors (-): the process Ultraviolet Radiation
PMID: 16410722

49. Gene expression
Product: CEBPD
Positive regulators: dNp63a (tetramer) {form 2} [nucleus]
PMID: 17903252

50. Gene expression
Product: DLX5
Positive regulators: dNp63b (tetramer) [nucleus]
PMID: 18326838

51. Gene expression
Product: GPX2
Positive regulators: dNp63g (tetramer) [nucleus]
PMID: 16446369

52. Gene expression
Product: brachyury (TBXT)
Positive regulators: dNp63b (tetramer) [nucleus]
PMID: 20519941

53. Gene expression
Product: DLX6
Positive regulators: dNp63a (tetramer) {form 2} [nucleus]
PMID: 18326838

54. Gene expression
Product: K14 (KRT14)
Positive regulators: dNp63g (tetramer) [nucleus]
PMID: 17159913

55. Gene expression
Product: BK2 (BDKRB2)
Positive regulators: dNp63a (tetramer) {form 2} [nucleus]
PMID: 21151771

56. Gene expression
Product: FASN
Positive regulators: dNp63a (tetramer) {form 2} [nucleus]
PMID: 16582625

57. Gene expression
Product: BRCA2
Positive regulators: dNp63g (tetramer) [nucleus]
PMID: 19816568

58. Gene expression
Product: HES1
Compartment: nucleus
Inhibitors (-): dNp63a (tetramer) {form 2}
PMID: 16618808

59. Gene expression
Product: TOP2A
Positive regulators: dNp63a (tetramer) {form 2} [nucleus]
PMID: 16473849

60. Gene expression
Product: RUNX1
Positive regulators: dNp63a (tetramer) {form 2} [nucleus]
PMID: 18275068

61. Gene expression
Product: K5 (KRT5)
Positive regulators: dNp63g (tetramer) [nucleus]
PMID: 19461998

62. Gene expression
Product: DLX5
Positive regulators: dNp63g (tetramer) [nucleus]
PMID: 18326838

63. Gene expression
Product: ATM
Positive regulators: dNp63a (tetramer) {form 2} [nucleus]
PMID: 20663147

64. Gene expression
Product: BRCA2
Positive regulators: dNp63a (tetramer) {form 2} [nucleus]
PMID: 19816568

65. Gene expression
Product: COL5A1
Positive regulators: dNp63a (tetramer) {form 2} [nucleus]
PMID: 21151771

Members (47): ADA, ADRM1, ATM, AXL, BDKRB2, BRCA2, CCNB2, CDKN2A, CEBPD, COL5A1, DLX5, DLX6, FASN, FBXW7, FOSL2, GPX2, GSK3B, HBP1, HELLS, HES1, IGFBP3, IL1A, ITCH, ITGA3, KRT14, KRT5, MDM2, MRE11, NOTCH1, NRG1, PERP, POU2F2, PPP2R5A, RAB38, RACK1, RRAD, RUNX1, SEC14L2, SFN, STXBP4, TBXT, TCF7L1, TOP2A, TP63, VDR, WWP1, YAP1

Name of the pathway: Validated transcriptional targets of deltaNp63 isoforms
NCI-Nature Pathway Interaction Database deltanp63pathway

Outcomes:
- degradation: positive regulators: dNp63a (tetramer) {inactive}